Pathway figure: The schematic for JZG decreasing the sensitivity of NAFLD to liver injury
Paper: Jiang-Zhi granules decrease sensitivity to low-dose CCl4 induced liver injury in NAFLD rats through reducing endoplasmic reticulum stress. Lili Yang, et al. BMC Complement Altern Med. 2019;19:228. PMC6704726, F8

Caption: The schematic for JZG decreasing the sensitivity of NAFLD to liver injury. The schematic of proposed function mechanism for JZG was drew according to the results of this study. Various stimuli induce the accumulation of unfolded proteins in the ER and up-regulate the expression of GRP78 to improve the situation. However, the binding of GRP78 with unfolded proteins results in its dissociation with PERK and IRE1, causing the activation of these proteins and triggering ERS. PERK is activated by autophosphorylation and then phosphorylate EIF2α which promote the activation of NFκB. The activation of IRE1α could also mediate the further activation of NFкB through TRAF2. JZG could decrease the sensitivity of NAFLD to liver injury in rat through regulating ERS signaling pathway GRP78/PERK/EIF2α/NFκB, however, JZG did not affect the IRE1/TRAF/ NFκB pathway
